Left side:
- heptanedioate [pimelate(2−)] (inside): CHEBI:36165; formula C7H10O4, charge -2; SMILES O=C([O-])CCCCCC(=O)[O-]
- 2-oxoglutarate [2-oxoglutarate(2−)] (outside): CHEBI:16810; formula C5H4O5, charge -2; SMILES O=C([O-])CCC(=O)C(=O)[O-]
Right side:
- heptanedioate [pimelate(2−)] (outside): CHEBI:36165; formula C7H10O4, charge -2; SMILES O=C([O-])CCCCCC(=O)[O-]
- 2-oxoglutarate [2-oxoglutarate(2−)] (inside): CHEBI:16810; formula C5H4O5, charge -2; SMILES O=C([O-])CCC(=O)C(=O)[O-]
Reaction SMILES (left to right): O=C([O-])CCCCCC(=O)[O-].O=C([O-])CCC(=O)C(=O)[O-]>>O=C([O-])CCCCCC(=O)[O-].O=C([O-])CCC(=O)C(=O)[O-]
Status: approved, transport across a membrane, chemically balanced.

Enzymes curated in Swiss-Prot (6 proteins, 6 organisms):
- Homo sapiens (Human): SLC25A21, Mitochondrial 2-oxodicarboxylate carrier (Q9BQT8; experimental; PMID:11083877)
- Bos taurus (Bovine): SLC25A21, Mitochondrial 2-oxodicarboxylate carrier (A0JN87; by similarity)
- Dictyostelium discoideum (Social amoeba): mcfT, Probable mitochondrial 2-oxodicarboxylate carrier (Q55GE2; by similarity)
- Mus musculus (Mouse): Slc25a21, Mitochondrial 2-oxodicarboxylate carrier (Q8BZ09; by similarity)
- Pongo abelii (Sumatran orangutan) (Pongo pygmaeus abelii): SLC25A21, Mitochondrial 2-oxodicarboxylate carrier (Q5RFB7; by similarity)
- Rattus norvegicus (Rat): Slc25a21, Mitochondrial 2-oxodicarboxylate carrier (Q99JD3; by similarity)

Literature: PMID:11083877

These participants make up RHEA:71759: heptanedioate(in) + 2-oxoglutarate(out) = heptanedioate(out) + 2-oxoglutarate(in)
